MNXR200758: reaction in the MetaNetX namespace

Reaction: a 2'-deoxyribose 5'-monophosphate in double-stranded DNA + 3-methylcytosine = an N(3)-methyl-2'-deoxycytidine in double-stranded DNA + H2O
Not balanced or not checked.

The same reaction in each source database:
- Rhea 55624: an N(3)-methyl-2'-deoxycytidine in double-stranded DNA + H2O = 3-methylcytosine + a 2'-deoxyribose 5'-monophosphate in double-stranded DNA + H(+)
